Pathway figure: Hedgehog (HH) signaling pathway
Paper: Fine-Tuning of GLI Activity through Arginine Methylation: Its Mechanisms and Function. Yoshinori Abe, et al. Cells. 2020 Sep;9(9):1973. PMC7565022, F1
Automatic matches of the figure's words to Homo sapiens gene names (unchecked): SMO, SUFU, GLI2, GLI3, GAS1

Caption: Hedgehog (HH) signaling pathway. (A) In the absence of HH ligands (the OFF state), Patched (PTCH) inhibits Smoothened (SMO) from primary cilia, and Suppressor of Fused (SUFU) binds to glioma-associated oncogenes (GLIs) and inhibits their localization to primary cilia and nuclei. SUFU binding of GLI1 and GLI2 is degraded, leading to the GLI2 or GLI3 repressor forms, followed by N-terminus processing of GLI3 and a part of GLI2, suppressing GLI target gene expression. (B) In the presence of HH ligands (the ON state), one of the HH ligands binds to PTCH and prevents PTCH from inhibiting SMO. Next, SMO translocates to primary cilia to be fully activated. SMO then mainly activates GLI2, and the activated GLI2 induces GLI1 expression. GLI1 is also activated downstream of SMO. Activated GLI2 (GLI2A) and GLI1 further upregulate the expression of various GLI target genes. Only core components of the HH signaling pathway are shown in this figure, which is modified from our previous work [].
